Class: enzyme

Ligands:
- PCI-27483 (inhibitor, inhibition; human)
- compound 1 [PMID: 16650987] (inhibitor, inhibition; pKi 9.0; human; PMID 16650987)
- compound 11 [PMID: 16413183] (inhibitor, inhibition; pKi 7.0; human; PMID 16413183)

Target: coagulation factor VII
Family: S1: Chymotrypsin
Genes: human F7; mouse F7; rat F7